Synaptophysins
Organism: Homo sapiens
Source: HGNC, mainclass

Members (4):
1. SYNPR, SYP, SYPL1, SYPL2